Organism: Burkholderia mallei (strain SAVP1)

Member: Fructose-1,6-bisphosphatase class 1, gene fbp (BMASAVP1_A2618), UniProt A1V6R5, EC 3.1.3.11
  beta-D-fructose 1,6-bisphosphate + H2O = beta-D-fructose 6-phosphate + phosphate [RHEA:11064]
  Cofactors: Mg(2+)
  Location: Cytoplasm
  Evidence for the pathway: by sequence model
Member: Glucose-6-phosphate isomerase, gene pgi (BMASAVP1_A1942), UniProt A1V4V8, EC 5.3.1.9
  alpha-D-glucose 6-phosphate = beta-D-fructose 6-phosphate [RHEA:11816]
  Location: Cytoplasm
  Function: Catalyzes the reversible isomerization of glucose-6-phosphate to fructose-6-phosphate.
  Evidence for the pathway: by sequence model

Pathway: gluconeogenesis (carbohydrate biosynthesis) in Burkholderia mallei (strain SAVP1).
